Recurrent epithelial injury leads to chronic activation of transforming growth factorB1 (TGFB1) and Wingless/Integrase-1 (Wnt) signalling cascades
The self-fulfilling prophecy of pulmonary fibrosis: a selective inspection of pathological signalling loops. Ashley R. Rackow, et al. Eur Respir J. ;56(5):2000075. PMC7931159, F2

Recurrent epithelial injury leads to chronic activation of transforming growth factor-β1 (TGF-β1) and Wingless/Integrase-1 (Wnt) signalling cascades. The activation of TGF-β1 can suppress negative regulators of the Wnt pathway and ultimately activate Wnt signalling. Activation of Wnt signalling also propagates TGF-β1signalling. This, coupled with chronic epithelial damage, further drives this cycle to result in pathological, unresolving wound healing. DKK1: Dickkopf-1

Automatic matches of the figure's words to Mus musculus gene names (unchecked): Smad2, Smad3, Ctnnb1, Dkk1
